Organism: Homo sapiens
Specific function: Acid-stable proteinase inhibitor with strong affinities for trypsin, chymotrypsin, elastase, and cathepsin G (PubMed:3533531, PubMed:3462719, PubMed:2039600, PubMed:2110563, PubMed:10702419, PubMed:24121345). Modulates the inflammatory and immune responses after bacterial infection, and after infection by the intracellular parasite L.major. Down-regulates responses to bacterial lipopolysaccharide (LPS) (By similarity). Plays a role in regulating the activation of NF-kappa-B and inflammatory responses (PubMed:10702419, PubMed:24352879). Has antimicrobial activity against mycobacteria, but not against salmonella. Contributes to normal resistance against infection by M.tuberculosis. Required for normal resistance to infection by L.major. Required for normal wound healing, probably by preventing tissue damage by limiting protease activity (By similarity). Together with ELANE, required for normal differentiation and proliferation of bone marrow myeloid cells (PubMed:24352879).
Domains: WAP (PF00095)

## Associated metabolites
Lipopolysaccharide

## Gene Ontology
Biological process: innate immune response; negative regulation of viral genome replication; response to lipopolysaccharide; immune response; negative regulation of protein binding; antibacterial humoral response; neutrophil degranulation; modulation of process of other organism
Cellular component: extracellular vesicular exosome; extracellular space; Golgi apparatus; extracellular region; collagen-containing extracellular matrix; specific granule lumen
Molecular function: DNA binding; enzyme binding; mRNA binding; endopeptidase inhibitor activity; serine-type endopeptidase inhibitor activity

## References
PMID 14702039, PMID 15489334, PMID 11780052, PMID 3533531, PMID 3640338, PMID 3485543, PMID 3462719, PMID 2039600, PMID 3366116, PMID 25946035, PMID 2110563, PMID 10702419, PMID 12526812, PMID 24352879, PMID 18421166, PMID 24121345

Protein: Antileukoproteinase (gene SLPI, UniProt P03973, HMDBP13737); also called ALP, BLPI, HUSI-1, Mucus proteinase inhibitor, Protease inhibitor WAP4, Secretory leukocyte protease inhibitor, Seminal proteinase inhibitor, WAP four-disulfide core domain protein 4, MPI